Organism: Escherichia coli K-12 MG1655
Source: RegulonDB 14.5
Location: 1208517-1209655, reverse strand
Promoter sequences: the transcription start is the capital letter

Genes in order:
1. stfE (b1157): e14 prophage; putative side tail fiber protein fragment
2. tfaE (b1156): e14 prophage; putative tail fiber assembly protein TfaE

Transcription units:
- stfE, tfaE. Weak evidence.

Operon: stfE-tfaE
